MNXR181144: alcohol dehydrogenase [NAD(P)+]

Reaction: (1R,2R,4S)-isodihydrocarveol + NADP(+) = decanal + NADPH
Not balanced or not checked.
Compounds:
- (1R,2R,4S)-isodihydrocarveol (MNXM4903; chebi:150), C10H18O, charge 0, SMILES C=C(C)[C@H]1CC[C@@H](C)[C@H](O)C1
- NADP(+) (MNXM5; chebi:58349), C21H25N7O17P3, charge -3, SMILES NC(=O)C1=CC=C[N+]([C@@H]2O[C@H](COP(=O)([O-])OP(=O)([O-])OC[C@H]3O[C@@H](N4C=NC5=C4N=CN=C5N)[C@H](OP(=O)([O-])[O-])[C@@H]3O)[C@@H](O)[C@H]2O)=C1
- decanal (MNXM7260; chebi:31457), C10H20O, charge 0, SMILES CCCCCCCCCC=O
- NADPH (MNXM738702; chebi:57783), C21H26N7O17P3, charge -4, SMILES NC(=O)C1=CN([C@@H]2O[C@H](COP(=O)([O-])OP(=O)([O-])OC[C@H]3O[C@@H](N4C=NC5=C4N=CN=C5N)[C@H](OP(=O)([O-])[O-])[C@@H]3O)[C@@H](O)[C@H]2O)C=CC1
EC numbers: 1.1.1.71 (alcohol dehydrogenase [NAD(P)(+)])

The same reaction in each source database:
- ModelSEED rxn35808 (alcohol dehydrogenase [NAD(P)+]; ALCOHOL-DEHYDROGENASE-NADP+-RXN.c.metaexp.CPD-10032_CPD-8490_NADP_NADPH; alcohol dehydrogenase [NAD(P)]; alcohol:NAD(P)+ oxidoreductase; aldehyde reductase (NADPH/NADH); retinal reductase): NADP + 3 H+ + (1R,2R,4S)-Iso-dihydrocarveol = NADPH + Decanal
